# ATP8A1, ATPase, aminophospholipid transporter (APLT), class I, type 8A, member 1 (Homo sapiens)

Lipid-related gene in the LIPID MAPS Proteome Database (LMP002334). Gene ID 10396. UniProt Q9Y2Q0.

Synonyms: ATPASEII; ATPIA; ATPP2
Map Location: 4p13
EC Number: 3.6.3.1
Summary: The P-type adenosinetriphosphatases (P-type ATPases) are a family of proteins which use the free energy of ATP hydrolysis to drive uphill transport of ions across membranes. Several subfamilies of P-type ATPases have been identified. One subfamily catalyzes transport of heavy metal ions. Another subfamily transports non-heavy metal ions (NMHI). The protein encoded by this gene is a member of the third subfamily of P-type ATPases and acts to transport amphipaths, such as phosphatidylserine. Two transcript variants encoding different isoforms have been found for this gene. [provided by RefSeq, Jul 2008]
Catalytic Activity: ATP + H(2)O + phospholipid(Side 1) = ADP + phosphate + phospholipid(Side 2).
Enzyme Regulation: ATPase activity is stimulated by phosphatidylserine (PS) and minimally by phosphatidylethanolamine (PE).
Function: Catalytic component of a P4-ATPase flippase complex which catalyzes the hydrolysis of ATP coupled to the transport of aminophospholipids from the outer to the inner leaflet of various membranes and ensures the maintenance of asymmetric distribution of phospholipids. Phospholipid translocation seems also to be implicated in vesicle formation and in uptake of lipid signaling molecules. In vitro, its ATPase activity is selectively and stereospecifically stimulated by phosphatidylserine (PS). The flippase complex ATP8A1:TMEM30A seems to play a role in regulation of cell migration probably involving flippase-mediated translocation of phosphatidylethanolamine (PE) at the plasma membrane. Acts as aminophospholipid translocase at the plasma membrane in neuronal cells.
Similarity: Belongs to the cation transport ATPase (P-type) (TC 3.A.3) family. Type IV subfamily.
Subcellular Location: Cytoplasmic vesicle, secretory vesicle, chromaffin granule membrane ; Multi-pass membrane protein . Cytoplasmic granule. Cell membrane. Endoplasmic reticulum. Golgi apparatus. Note=Exit from the endoplasmic reticulum requires the presence of TMEM30A, but not TMEM30B. In the presence of TMEM30A, predominantly located in cytoplasmic punctate structures and localizes to the plasma membrane. Localizes to plasma membranes of red blood cells (By similarity).
Subunit: Component of a P4-ATPase flippase complex which consists of a catalytic alpha subunit and an accessory beta subunit. Interacts with TMEM30A to form a flippase complex; the interaction with TMEM30B is reported conflictingly. {ECO
Tissue Specificity: Found in most adult tissues except liver, testis and placenta. Most abundant in heart, brain and skeletal muscle. Also detected in fetal tissues. Isoform 1 is only detected in brain, skeletal muscle and heart and is the most abundant form in skeletal muscle.
Reactome pathways: Ion channel transport; Ion transport by P-type ATPases; Transmembrane transport of small molecules
GO function: ATP binding (IEA); cation-transporting ATPase activity (NAS); magnesium ion binding (IEA); phospholipid-translocating ATPase activity (IEA)
GO process: cation transmembrane transport (NAS); ion transmembrane transport (TAS); phospholipid translocation (NAS); transmembrane transport (TAS)
GO component: cytoplasmic vesicle (IEA); endoplasmic reticulum (IDA); extracellular vesicular exosome (IDA); Golgi apparatus (IDA); integral component of membrane (IEA); membrane (IDA); plasma membrane (IDA)
Domains: ATPase_P-typ_transduc_dom_A; Cation_transp_P_typ_ATPase; HAD-like domain; P-type ATPase, cytoplasmic domain N; P-type ATPase, phosphorylation site; P-type ATPase, subfamily IV